Regulon: ModE regulon
Organism: Acidovorax sp. JS42
Source: RegPrecise 3
Regulator type: Transcription factor
Regulation mode: repressor (activator)
Size: 4 genes in 2 operons
Method: comparative genomics reconstruction; positions are relative to the first gene's start codon
Biological process: Molybdenum homeostasis
Effector: Molybdate
Regulator family: ModE
Regulator locus tag: Ajs_3123
Regulog: ModE - Comamonadaceae

Regulated operons:
Operon modE
  Site: CGCTATTCCATTGATGAATAGCG at -13 (score 7.3)
  modE (Ajs_3123): Molybdate-responsive transcriptional regulator ModE
Operon modA-modB-modC
  Site: CGCTATTCATCAATGGAATAGCG at -34 (score 7)
  modA (Ajs_3124): Molybdate ABC transporter, substrate-binding protein
  modB (Ajs_3125): Molybdate ABC transporter, permease protein
  modC (Ajs_3126): Molybdate ABC transporter, ATP-binding protein
